yl, yolkless (Drosophila melanogaster)
======================================

Lipid-related gene in the LIPID MAPS Proteome Database (LMP009158). Gene ID 32367. UniProt P98163.

Synonyms: CG1372; CT3114; Dmel\CG1372; DmYPR; fs(1)148; fs(1)5; fs(1)A148; fs(1)K184; fs(1)L186; fs(1)L193; fs(1)L196; fs(1)L211; fs(1)M205; fs(1)M25; fs(1)yl; fs(1)yolkless; LR13; Yl; YL
Alternate names: CG1372-PA; CG1372-PB; Dm yolkless; YP receptor; yl-PA; yl-PB; yolkless
Map Location: 12E3-12E3
GO function: calcium ion binding (IEA); vitellogenin receptor activity (ISS)
GO process: oogenesis (NAS); receptor-mediated endocytosis (ISS)
GO component: coated vesicle (IDA); cytoplasmic vesicle (IDA); integral component of membrane (IEA); plasma membrane (IEA)
Domains: Complement Clr-like EGF domain; EGF-like calcium-binding domain; EGF-like calcium-binding, conserved site; EGF-like, conserved site; EGF-type aspartate/asparagine hydroxylation site; Epidermal growth factor-like domain; LDLR class B repeat; Low-density lipoprotein (LDL) receptor class A repeat; Low-density lipoprotein (LDL) receptor class A, conserved site; Six-bladed beta-propeller, TolB-like